Subunit: PEX5
Organism: Homo sapiens

Complexes listed under this subunit:
1. SCP2, PEX5 [PDB; PDB:2c0l]
2. HT_SC_Cluster292: PEX5, SLC30A9, PEX5L [Compleat]
3. AGXT x2, PEX5 x2 [PDB; PDB:3r9a, PDB:4kyo, PDB:4kxk]
4. PEX5 x2 [PDB; PDB:2c0m, PDB:2j9q, PDB:7z0k, PDB:1fch]